Aspartate metabolism (PW000787)

Organism: Escherichia coli K-12 MG1655
Source: ECMDB

Proteins
Adenylosuccinate lyase (purB, b1131, P0AB89); Adenylosuccinate synthetase (purA, b4177, P0A7D4); Argininosuccinate lyase (argH, b3960, P11447); Argininosuccinate synthase (argG, b3172, P0A6E4); Asparagine synthetase B [glutamine-hydrolyzing] (asnB, b0674, P22106); Aspartate aminotransferase (aspC, b0928, P00509); Aspartate ammonia-lyase (aspA, b4139, P0AC38); Aspartate carbamoyltransferase catalytic chain (pyrB, b4245, P0A786); Aspartate carbamoyltransferase regulatory chain (pyrI, b4244, P0A7F3); Aspartate--ammonia ligase (asnA, b3744, P00963); L-aspartate oxidase (nadB, b2574, P10902)

Metabolites
Adenosine monophosphate; Adenosine triphosphate; Ammonia; Argininosuccinic acid; Citrulline; Fumaric acid; Guanosine diphosphate; Guanosine triphosphate; Hydrogen peroxide; Inosinic acid; L-Arginine; L-Asparagine; L-Aspartic acid; L-Glutamate; L-Glutamine; N-carbamoyl-L-aspartate; Oxalacetic acid; Oxoglutaric acid; Oxygen; Phosphate; Pyrophosphate; Water

Reactions of these enzymes among the pathway's metabolites
1. Adenosine triphosphate + Citrulline + L-Aspartic acid => Pyrophosphate + Adenosine monophosphate + Argininosuccinic acid; enzyme: Argininosuccinate synthase (argG)
2. Argininosuccinic acid => Fumaric acid + L-Arginine; enzyme: Argininosuccinate lyase (argH)
3. L-Aspartic acid => Fumaric acid + Ammonia (PMID 22102590); enzyme: Aspartate ammonia-lyase (aspA)
4. L-Aspartic acid => N-carbamoyl-L-aspartate; enzyme: Aspartate carbamoyltransferase catalytic chain (pyrB), Aspartate carbamoyltransferase regulatory chain (pyrI)
5. Adenosine triphosphate + L-Aspartic acid + Ammonia => Adenosine monophosphate + L-Asparagine + Pyrophosphate; enzyme: Aspartate--ammonia ligase (asnA)
6. L-Aspartic acid + Water + Oxygen => Oxalacetic acid + Ammonia + Hydrogen peroxide; enzyme: L-aspartate oxidase (nadB)